Drug: Triclofenol piperazine (USAN/INN)
KEGG drug D06224
Also called: Ranestol (TN)

Properties:
Formula: (C6H3Cl3O)2. C4H10N2
Exact mass: 477.9343
Mol weight: 481.02

Efficacy:
Anthelmintic

Targets:
GABA-gated chloride channel

Classification:
Anatomical Therapeutic Chemical (ATC) classification > P ANTIPARASITIC PRODUCTS, INSECTICIDES AND REPELLENTS > P02 ANTHELMINTICS > P02C ANTINEMATODAL AGENTS > P02CB Piperazine and derivatives > P02CB01 Piperazine
Antimicrobials > Antiparasitics > Antinematodal agents > Piperazine and derivatives

Comment:
Piperazine derivative
ATC code: P02CB01
Chemical structure group: DG01023

Cross-references:
CAS: 5714-82-9
PubChem: 47207882
LigandBox: D06224
